Text mining of the figure suggests these Homo sapiens genes: SUFU, KIF7, GSK3B

Caption: Sonic Hedgehog canonical signaling, including targets and drugs that could be employed to inhibit it. (Left) inactive signaling pathway. (Right) active signaling pathway.
Paper: Therapeutic Targeting of Signaling Pathways Related to Cancer Stemness. Asunción Espinosa-Sánchez, et al. Front Oncol. 2020;10:1533. PMC7479251, F5
Pathway figure: Sonic Hedgehog canonical signaling, including targets and drugs that could be employed to inhibit it
